An enzyme

## Reaction
* sulfite + 2 ferricytochrome c + H2O = sulfate + 2 ferrocytochrome c + 2 H+

## Reactions in KEGG
* Sulfite + H2O + 2 Ferricytochrome c <=> Sulfate + 2 Ferrocytochrome c + 2 H+ (R00528)

## Substrates
* sulfite; ferricytochrome c; H2O

## Products
* sulfate; ferrocytochrome c; H+

## Pathways
* Sulfur metabolism (map00920)
* Metabolic pathways (map01100)
* Microbial metabolism in diverse environments (map01120)

The enzyme described above: sulfite dehydrogenase (cytochrome)
EC 1.8.2.1
Class: Oxidoreductases > Acting on a sulfur group of donors > With a cytochrome as acceptor
Systematic name: sulfite:ferricytochrome-c oxidoreductase
Also called: sulfite cytochrome c reductase; sulfite-cytochrome c oxidoreductase; sulfite oxidase (ambiguous); sulfite dehydrogenase (ambiguous); sorAB (gene names)

## Comment
* Associated with cytochrome c-551. The enzyme from the bacterium Starkeya novella contains a molybdopyranopterin cofactor and a smaller monoheme cytochrome c subunit. cf. EC 1.8.5.6, sulfite dehydrogenase (quinone).

## Orthologs
* sulfite dehydrogenase (cytochrome) subunit B (sorB, K00386)
* sulfite dehydrogenase (cytochrome) subunit A (sorA, K05301)

## History
* EC 1.8.2.1 created 1972, modified 2016

## References
* Charles AM and Suzuki I. Purification and properties of sulfite:cytochrome c oxidoreductase from Thiobacillus novellus. Biochim Biophys Acta 128:522-534 (1966)
* Lyric RM and Suzuki I. Enzymes involved in the metabolism of thiosulfate by Thiobacillus thioparus. I. Survey of enzymes and properties of sulfite: cytochrome c oxidoreductase. Can J Biochem 48:334-43 (1970) PMID:5438321
* Yamanaka T et al. Purification of sulphite cytocrome c reductase of Thiobacillus novellus and reconstitution of its sulphite oxidase system with the purified constituents. Plant and Cell Physiol 22:631-622 (1981)
* Lu W-P and Kelly DP. Properties and role of sulphite:cytochrome c oxidoreductase purified from Thiobacillus versutus (A2). J Gen Microbiol 130:1683-1692 (1984)
* Kappler U et al. Sulfite:Cytochrome c oxidoreductase from Thiobacillus novellus. Purification, characterization, and molecular biology of a heterodimeric member of the sulfite  oxidase family. J Biol Chem 275:13202-12 (2000) PMID:10788424
